Organism: Bacillus subtilis subsp. subtilis str. 168
Source: Abasy Atlas
Method: natural decomposition of the regulatory network into locally independent modules

Genes:
- citA: citrate synthase
- citR: LysR family transcriptional regulator
- yhdF: oxidoreductase

Regulatory module: Module M94: cellular carbohydrate metabolic process
Enriched processes: cellular carbohydrate metabolic process (GO:0044262, q = 2.9e-02)
